Reaction: CDP + Thioredoxin = dCDP + thioredoxin disulfide + H2O
Not balanced or not checked.
Compounds:
- CDP (MNXM1102191; chebi:58069), C9H12N3O11P2, charge -3, SMILES NC1=NC(=O)N([C@@H]2O[C@H](COP(=O)([O-])OP(=O)([O-])[O-])[C@@H](O)[C@H]2O)C=C1
- Thioredoxin (MNXM741334; keggC:C00342), C10H14N4O4S2*4, charge 0, SMILES [*]N[C@@H](CS)C(=O)N[C@@H]([*])C(=O)N[C@@H]([*])C(=O)N[C@@H](CS)C([*])=O
- dCDP (MNXM411; chebi:58593), C9H12N3O10P2, charge -3, SMILES NC1=NC(=O)N([C@H]2C[C@H](O)[C@@H](COP(=O)([O-])OP(=O)([O-])[O-])O2)C=C1
- thioredoxin disulfide (MNXM729076; chebi:18191), C6H8N2O2S2*4, charge 0, SMILES [*]N[C@@H](CSSC[C@H](N[*])C([*])=O)C([*])=O
- H2O (WATER; mnx:WATER), H2O, charge 0, SMILES [H]O[H]

The same reaction in each source database:
- BiGG: DCDP C9H12N3O10P2 + H2O H2O + Oxidized thioredoxin = CDP C9H12N3O11P2 + Reduced thioredoxin

Names: Ribonucleoside-diphosphate reductase (CDP); Ribonucleoside diphosphate reductase CDP nuclear; ribonucleoside-diphosphate reductase
EC numbers: 1.17.4.1 (ribonucleoside-diphosphate reductase)
Source identifiers: BiGG RNDR3, BiGG RNDR3n
MetaNetX MNXR146326
